Iron-sulfur cluster biosynthesis in Escherichia coli (strain K12 / MC4100 / BW2952)

Class: Cofactor biosynthesis

Member: Cysteine desulfurase IscS, gene iscS (BWG_2294), UniProt C4ZXA5, EC 2.8.1.7
  (sulfur carrier)-H + L-cysteine = (sulfur carrier)-SH + L-alanine [RHEA:43892]
  Cofactors: pyridoxal 5'-phosphate
  Location: Cytoplasm
  Function: Master enzyme that delivers sulfur to a number of partners involved in Fe-S cluster assembly, tRNA modification or cofactor biosynthesis. Catalyzes the removal of elemental sulfur and selenium atoms from cysteine and selenocysteine to produce alanine. Functions as a sulfur delivery protein for Fe-S cluster synthesis onto IscU, an Fe-S scaffold assembly protein, as well as other S acceptor proteins. Also functions as a selenium delivery protein in the pathway for the biosynthesis of selenophosphate.
  Evidence for the pathway: by sequence model
Member: Cysteine desulfuration protein SufE, gene sufE (BWG_1493), UniProt C4ZYE1
  Location: Cytoplasm
  Function: Participates in cysteine desulfuration mediated by SufS. Cysteine desulfuration mobilizes sulfur from L-cysteine to yield L-alanine and constitutes an essential step in sulfur metabolism for biosynthesis of a variety of sulfur-containing biomolecules. Functions as a sulfur acceptor for SufS, by mediating the direct transfer of the sulfur atom from the S-sulfanylcysteine of SufS, an intermediate product of cysteine desulfuration process.
  Evidence for the pathway: by sequence model
Member: Cysteine desulfurase, gene sufS (BWG_1494), UniProt C4ZYE2, EC 2.8.1.7, 4.4.1.16
  (sulfur carrier)-H + L-cysteine = (sulfur carrier)-SH + L-alanine [RHEA:43892]
  L-selenocysteine + AH2 = hydrogenselenide + L-alanine + A + H(+) [RHEA:11632]
  Cofactors: pyridoxal 5'-phosphate
  Location: Cytoplasm
  Function: Cysteine desulfurases mobilize the sulfur from L-cysteine to yield L-alanine, an essential step in sulfur metabolism for biosynthesis of a variety of sulfur-containing biomolecules. Component of the suf operon, which is activated and required under specific conditions such as oxidative stress and iron limitation. Acts as a potent selenocysteine lyase in vitro, that mobilizes selenium from L-selenocysteine. Selenocysteine lyase activity is however unsure in vivo.
  Evidence for the pathway: by sequence model
